Organism: Homo sapiens
Source: UniProt location, location

Members (8):
AZU1, BPI, CCPG1, CD177, GCA, KIAA0319L, LBP, RNF19B

Category: Cytoplasmic granule membrane